cdk21 (ZFIN:ZDB-GENE-131121-149)
GO-CAM causal activity model. Organism: Danio rerio.

Annotated activities:
- cdk21 acts causally upstream of or within spermatogenesis [PMID 30763280]